Organism: Homo sapiens
Source: CellPhoneDB v5

Ligand -> receptor pairs (+ joins subunits):
F2 -> GP1BA+GP1BB (ligand-receptor)
F2 -> F2RL2 (ligand-receptor)
F2 -> THBD (ligand-receptor)
F2 -> F2R (ligand-receptor)
F2 -> F2RL3 (ligand-receptor)
F2 -> ITGA2B+ITGB3 (ligand-receptor)
F2 -> ITGAV+ITGB3 (ligand-receptor)
F10 -> ITGB2+ITGAM (ligand-receptor)
F11R -> ITGB2+ITGAL (ligand-receptor; PMID 11812992, 15528364)

Ligand-side genes: F10 (Coagulation factor X); F11R (Junctional adhesion molecule A); F2 (Prothrombin)
Receptor genes: F2R (Proteinase-activated receptor 1); F2RL2 (Proteinase-activated receptor 3); F2RL3 (Proteinase-activated receptor 4); GP1BA (Platelet glycoprotein Ib alpha chain); GP1BB (Platelet glycoprotein Ib beta chain); ITGA2B (Integrin alpha-IIb); ITGAL (Integrin alpha-L); ITGAM (Integrin alpha-M); ITGAV (Integrin alpha-V); ITGB2 (Integrin beta-2); ITGB3 (Integrin beta-3); THBD (Thrombomodulin)

Signalling family: Adhesion by Prothrombin